Pathway figure: Enhanced AMPA receptor trafficking mediates the anorexigenic effect of endogenous glucagon like peptide-1 in the paraventricular hypothalamus
Paper: Enhanced AMPA receptor trafficking mediates the anorexigenic effect of endogenous glucagon like peptide-1 in the paraventricular hypothalamus. Ji Liu, et al. Neuron. ;96(4):897-909.e5. PMC5729931, Figure 5
Automatic matches of the figure's words to Homo sapiens gene names (unchecked): CRH, GLP1R, PSD, NTS

Caption: A, NTS→PVN GLP-1 signaling affects food intake. B, GLP-1 binding to GLP1-R (1) and activation of the PKA pathway (2), followed by phosphorylation of S845 of the AMPA receptor subunit-GluR1 (3), thus promoting GluR1 membrane trafficking and increased post-synaptic plasticity of CRH neurons which results in excitatory effects on post-synaptic neurons (4).
